LPIN1 (Homo sapiens): relations recorded in PathBank
The pairs below are inferred automatically from reactions and complexes. Any citations are for those, not for the pair itself.

LPIN1 catalyses a step that precedes the step catalysed by CEPT1 [PMID 10191259, 10893425, 12216837, 12221122, 17132865, 17158099 and 1 more].